Pathway figure: Current model for NFKB signaling pathway induced by C-type lectin receptors
Paper: C-type lectin receptor-induced NF-κB activation in innate immune and inflammatory responses. Lara M Kingeter, et al. Cell Mol Immunol. 2012 Mar;9(2):105-112. PMC4002809, F2
Possible Homo sapiens genes, matched automatically to the figure's text: SAP130, SYK, PLCG2, CARD9, BCL10

Caption: Current model for NF-κB signaling pathway induced by C-type lectin receptors. Dectin-1, Dectin-2 and Mincle induce signaling cascades by recruiting Syk through its ITAM or the ITAM in FcRγ, leading to activation of PLCγ2. The activated PLCγ2 induces the activation of undefined kinases inducing phosphorylation of IKK complex, and it also induces the activation of the CBM complex leading to a K63-linked polyubiquitination of IKK complex. The phosphorylation and K63-linked polyubiquitination of the IKK complex activate IKK, leading to induction of NF-κB. CBM, CARD9–BCL10–MALT1; IKK, IκB kinase; ITAM, immunoreceptor tyrosine-based activation motif.
